Organism: Homo sapiens
Source: CORUM
Cell line: HEK 293 cells
Purification: tandem affinity purification
Reference: PMID 17215244

Subunits (2):
- IRS4 (insulin receptor substrate 4): Insulin receptor substrate 4
- MTNR1A (melatonin receptor 1A): Melatonin receptor type 1A

Complex: IRS4-MTNR1A complex
Functions: G protein-coupled receptor signaling pathway
